Organism: Homo sapiens

Complexes listed under this subunit:
DPP9 x2, [this subunit] x6 [PDB; PDB:6x6c, PDB:6x6a]
[this subunit] x3 [PDB; PDB:4ifp, PDB:6xkk, PDB:6k7v, PDB:5y3s]

Subunit: NLRP1